One subsystem of iML1515, a genome-scale metabolic model of Escherichia coli str. K-12 substr. MG1655: 366 reactions and 299 genes (part 2 of 3).

127. S-methylmethionine permease (periplasm)
   H+ [periplasm] + S-Methyl-L-methionine [periplasm] => H+ [cytosol] + S-Methyl-L-methionine [cytosol]
   Genes: mmuP [b0260]
   MetaNetX MNXR101658

128. Glycolate transport via sodium symport (periplasm)
   Glycolate [periplasm] + Sodium [periplasm] => Glycolate [cytosol] + Sodium [cytosol]
   Genes: actP [b4067]
   MetaNetX MNXR100335

129. Glycolate transport via proton symport, reversible (periplasm)
   Glycolate [periplasm] + H+ [periplasm] <=> Glycolate [cytosol] + H+ [cytosol]
   Genes: lldP [b3603] or glcA [b2975]
   Rhea 29414, 29413; MetaNetX MNXR100334

130. Glycerol transport via channel (periplasm)
   Glycerol [cytosol] <=> Glycerol [periplasm]
   Genes: glpF [b3927] (can also be spontaneous)
   Rhea 29676, 29678; MetaNetX MNXR100343

131. H2O transport via diffusion (periplasm)
   H2O [periplasm] <=> H2O [cytosol]
   Genes: aqpZ [b0875] (can also be spontaneous)
   Rhea 29668, 29669; MetaNetX MNXR98641

132. L-glutamine transport via ABC system (periplasm), EC 3.6.3.21
   ATP [cytosol] + L-Glutamine [periplasm] + H2O [cytosol] => ADP [cytosol] + L-Glutamine [cytosol] + H+ [cytosol] + Phosphate [cytosol]
   Genes: glnH [b0811] and glnQ [b0809] and glnP [b0810]
   Rhea 29895, 29897; MetaNetX MNXR100258

133. L-glutamate transport via ABC system (periplasm), EC 3.6.3.21
   ATP [cytosol] + L-Glutamate [periplasm] + H2O [cytosol] => ADP [cytosol] + L-Glutamate [cytosol] + H+ [cytosol] + Phosphate [cytosol]
   Genes: gltK [b0653] and gltI [b0655] and gltJ [b0654] and gltL [b0652]
   Rhea 29038, 29035; MetaNetX MNXR100299

134. 4-aminobutyrate/glutamate antiport (periplasm)
   4-Aminobutanoate [cytosol] + L-Glutamate [periplasm] <=> 4-Aminobutanoate [periplasm] + L-Glutamate [cytosol]
   Genes: gadC [b1492]
   Rhea 28919, 28920; MetaNetX MNXR100276

135. 4-aminobutyrate transport in via proton symport (periplasm)
   4-Aminobutanoate [periplasm] + H+ [periplasm] => 4-Aminobutanoate [cytosol] + H+ [cytosol]
   Genes: gabP [b2663]
   Rhea 28916, 28917; MetaNetX MNXR94994

136. L-glutamate transport via proton symport, reversible (periplasm)
   L-Glutamate [periplasm] + H+ [periplasm] <=> L-Glutamate [cytosol] + H+ [cytosol]
   Genes: gltP [b4077]
   MetaNetX MNXR100300

137. 3-hydroxycinnamic acid transport via proton symport, reversible (periplasm)
   3-hydroxycinnamic acid [periplasm] + H+ [periplasm] <=> 3-hydroxycinnamic acid [cytosol] + H+ [cytosol]
   Genes: mhpT [b0353]
   MetaNetX MNXR100570

138. L-histidine transport via ABC system (periplasm), EC 3.6.3.21
   ATP [cytosol] + H2O [cytosol] + L-Histidine [periplasm] => ADP [cytosol] + H+ [cytosol] + L-Histidine [cytosol] + Phosphate [cytosol]
   Genes: hisM [b2307] and hisP [b2306] and hisQ [b2308] and hisJ [b2309]
   Rhea 29893, 29894; MetaNetX MNXR100644

139. L-histidine reversible transport via proton symport (periplasm)
   H+ [periplasm] + L-Histidine [periplasm] <=> H+ [cytosol] + L-Histidine [cytosol]
   Genes: aroP [b0112]
   Rhea 37049, 37050; MetaNetX MNXR100645

140. Na+/glutamate symport (periplasm)
   L-Glutamate [periplasm] + Sodium [periplasm] => L-Glutamate [cytosol] + Sodium [cytosol]
   Genes: gltS [b3653]
   Rhea 29034, 29033; MetaNetX MNXR100285

141. Glyceraldehyde facilitated diffusion (periplasm)
   D-Glyceraldehyde [periplasm] <=> D-Glyceraldehyde [cytosol]
   Genes: glpF [b3927]
   MetaNetX MNXR100311

142. 1,4-alpha-D-glucan transport via ABC system (periplasm)
   1,4-alpha-D-glucan [periplasm] + ATP [cytosol] + H2O [cytosol] => 1,4-alpha-D-glucan [cytosol] + ADP [cytosol] + H+ [cytosol] + Phosphate [cytosol]
   Genes: malG [b4032] and malE [b4034] and malK [b4035] and malF [b4033]
   MetaNetX MNXR94693

143. Galactitol transport via PEP:Pyr PTS (periplasm)
   Galactitol [periplasm] + Phosphoenolpyruvate [cytosol] => Galactitol 1-phosphate [cytosol] + Pyruvate [cytosol]
   Genes: gatC [b2092] and ptsH [b2415] and gatA [b2094] and gatB [b2093] and ptsI [b2416]
   MetaNetX MNXR100018

144. D-galacturonate transport via proton symport, reversible (periplasm)
   D-Galacturonate [periplasm] + H+ [periplasm] <=> D-Galacturonate [cytosol] + H+ [cytosol]
   Genes: exuT [b3093]
   MetaNetX MNXR100020

145. D-gluconate transport via proton symport, reversible (periplasm)
   D-Gluconate [periplasm] + H+ [periplasm] <=> D-Gluconate [cytosol] + H+ [cytosol]
   Genes: gntP [b4321] or gntU [b4476] or gntT [b3415] or idnT [b4265]
   Rhea 28834, 28831; MetaNetX MNXR100209

146. D-glucose transport via PEP:Pyr PTS (periplasm)
   D-Glucose [periplasm] + Phosphoenolpyruvate [cytosol] => D-Glucose 6-phosphate [cytosol] + Pyruvate [cytosol]
   Genes: (malX [b1621] and ptsH [b2415] and crr [b2417] and ptsI [b2416]) or (ptsG [b1101] and ptsI [b2416] and ptsH [b2415] and crr [b2417]) or (manZ [b1819] and ptsH [b2415] and manY [b1818] and manX [b1817] and ptsI [b2416])
   MetaNetX MNXR100237

147. D-glucarate transport via proton symport, reversible (periplasm)
   D-Glucarate [periplasm] + H+ [periplasm] <=> D-Glucarate [cytosol] + H+ [cytosol]
   Genes: garP [b3127] or gudP [b2789]
   MetaNetX MNXR100221

148. D-glucose transport in via proton symport (periplasm)
   D-Glucose [periplasm] + H+ [periplasm] => D-Glucose [cytosol] + H+ [cytosol]
   Genes: galP [b2943]
   MetaNetX MNXR100238

149. Urea transport via facilitate diffusion (periplasm)
   Urea [periplasm] <=> Urea [cytosol]
   Genes: glpF [b3927]
   Rhea 32802, 32799; MetaNetX MNXR105156

150. Xanthine transport in via proton symport (periplasm)
   H+ [periplasm] + Xanthine [periplasm] => H+ [cytosol] + Xanthine [cytosol]
   Genes: xanQ [b2882] or xanP [b3654] or uacT [b2888]
   Rhea 29663, 29665; MetaNetX MNXR105227

151. Sn-Glycerol 3-phosphate transport via ABC system (periplasm), EC 3.6.3.20
   ATP [cytosol] + Glycerol 3-phosphate [periplasm] + H2O [cytosol] => ADP [cytosol] + Glycerol 3-phosphate [cytosol] + H+ [cytosol] + Phosphate [cytosol]
   Genes: ugpA [b3452] and ugpE [b3451] and ugpB [b3453] and ugpC [b3450]
   Rhea 21669, 21670; MetaNetX MNXR100320

152. 3-phenylpropionate transport via proton symport, reversible (periplasm)
   H+ [periplasm] + Phenylpropanoate [periplasm] <=> H+ [cytosol] + Phenylpropanoate [cytosol]
   Genes: hcaT [b2536]
   MetaNetX MNXR103135

153. D-glucuronate transport via proton symport, reversible (periplasm)
   D-Glucuronate [periplasm] + H+ [periplasm] <=> D-Glucuronate [cytosol] + H+ [cytosol]
   Genes: kdgT [b3909] or exuT [b3093]
   Rhea 28956, 28958; MetaNetX MNXR100234

154. N-acetylmuramate transport via PEP:Pyr PTS (periplasm)
   N-Acetylmuramate [periplasm] + Phosphoenolpyruvate [cytosol] => N-acetylmuramate 6-phosphate [cytosol] + Pyruvate [cytosol]
   Genes: crr [b2417] and ptsI [b2416] and ptsH [b2415] and murP [b2429]
   MetaNetX MNXR95278

155. D-galactose transport via ABC system (periplasm), EC 3.6.3.17
   ATP [cytosol] + D-Galactose [periplasm] + H2O [cytosol] => ADP [cytosol] + D-Galactose [cytosol] + H+ [cytosol] + Phosphate [cytosol]
   Genes: (mglC [b2148] and mglA [b2149] and mglB [b2150]) or (ytfQ [b4227] and ytfT [b4230] and ytfR [b4485] and yjfF [b4231])
   MetaNetX MNXR100023

156. Guanine transport in via proton symport (periplasm)
   Guanine [periplasm] + H+ [periplasm] => Guanine [cytosol] + H+ [cytosol]
   Genes: xanP [b3654]
   MetaNetX MNXR100466

157. 3-(3-hydroxyphenyl)propionate transport via proton symport, reversible (periplasm)
   3-(3-hydroxy-phenyl)propionate [periplasm] + H+ [periplasm] <=> 3-(3-hydroxy-phenyl)propionate [cytosol] + H+ [cytosol]
   Genes: mhpT [b0353]
   Rhea 28910, 28907; MetaNetX MNXR100696

158. Aerobactin transport via ABC system (periplasm)
   Aerobactin [periplasm] + ATP [cytosol] + H2O [cytosol] => ADP [cytosol] + Aerobactin [cytosol] + H+ [cytosol] + Phosphate [cytosol]
   Genes: fhuC [b0151] and fhuB [b0153] and fhuD [b0152]
   MetaNetX MNXR95927

159. Arsenite efflux via ATP hydrolysis (periplasm), EC 3.6.3.16
   Arsenite [cytosol] + ATP [cytosol] + H2O [cytosol] => ADP [cytosol] + Arsenite [periplasm] + H+ [cytosol] + Phosphate [cytosol]
   Genes: arsB [b3502]
   Rhea 11351, 11348; MetaNetX MNXR96072

160. H2s transport (periplasm)
   Hydrogen sulfide [cytosol] => Hydrogen sulfide [periplasm]
   Genes: none (spontaneous)
   MetaNetX MNXR100494

161. Cellobiose transport via PEPPyr PTS
   Cellobiose [extracellular space] + Phosphoenolpyruvate [cytosol] => 6-Phospho-beta-D-glucosyl-(1,4)-D-glucose [cytosol] + Pyruvate [cytosol]
   Genes: (ascF [b2715] and ptsI [b2416] and ptsH [b2415]) or (ptsI [b2416] and (chbB [b1738] and chbC [b1737] and chbA [b1736]) and ptsH [b2415])
   MetaNetX MNXR96586

162. D-mannose transport via PEP:Pyr PTS (periplasm)
   D-Mannose [periplasm] + Phosphoenolpyruvate [cytosol] => D-Mannose 6-phosphate [cytosol] + Pyruvate [cytosol]
   Genes: manZ [b1819] and manY [b1818] and manX [b1817] and ptsI [b2416] and ptsH [b2415]
   MetaNetX MNXR101401

163. Maltose transport via PEP:Pyr PTS (periplasm)
   Maltose [periplasm] + Phosphoenolpyruvate [cytosol] => Maltose 6'-phosphate [cytosol] + Pyruvate [cytosol]
   Genes: malX [b1621] and crr [b2417] and ptsH [b2415] and ptsI [b2416]
   MetaNetX MNXR101363

164. D-cysteine uptake via ABC system (periplasm)
   ATP [cytosol] + D-Cysteine [periplasm] + H2O [cytosol] => ADP [cytosol] + D-Cysteine [cytosol] + H+ [cytosol] + Phosphate [cytosol]
   MetaNetX MNXR96996

165. D-glucose transport via ABC system (periplasm), EC 3.6.3.17
   ATP [cytosol] + D-Glucose [periplasm] + H2O [cytosol] => ADP [cytosol] + D-Glucose [cytosol] + H+ [cytosol] + Phosphate [cytosol]
   Genes: mglA [b2149] and mglC [b2148] and mglB [b2150]
   MetaNetX MNXR100236

166. L-homoserineserine efflux via proton symport
   H+ [periplasm] + L-Homoserine [cytosol] => H+ [cytosol] + L-Homoserine [periplasm]
   Genes: rhtA [b0813] or rhtB [b3824]
   Rhea 29004, 29003; MetaNetX MNXR100676

167. O-Acetyl-L-serine export via facilitated transport
   O-Acetyl-L-serine [cytosol] => O-Acetyl-L-serine [periplasm]
   Genes: eamB [b2578] or eamA [b1533]
   Rhea 29659, 29660; MetaNetX MNXR95416

168. 2-Acyl-sn-glycero-3-phosphoethanolamine (n-C12:0) transporter via facilitated diffusion (periplasm)
   2-Acyl-sn-glycero-3-phosphoethanolamine (n-C12:0) [periplasm] => 2-Acyl-sn-glycero-3-phosphoethanolamine (n-C12:0) [cytosol]
   Genes: lplT [b2835]
   MetaNetX MNXR94750

169. Sn-glycerol-3-phosphoglycerol transport via ABC system (periplasm)
   ATP [cytosol] + Glycerophosphoglycerol [periplasm] + H2O [cytosol] => ADP [cytosol] + Glycerophosphoglycerol [cytosol] + H+ [cytosol] + Phosphate [cytosol]
   Genes: ugpC [b3450] and ugpE [b3451] and ugpB [b3453] and ugpA [b3452]
   MetaNetX MNXR99885

170. Sn-glycerol-3-phosphoethanolamine transport via ABC system (periplasm)
   ATP [cytosol] + Sn-Glycero-3-phospho-1-inositol [periplasm] + H2O [cytosol] => ADP [cytosol] + Sn-Glycero-3-phospho-1-inositol [cytosol] + H+ [cytosol] + Phosphate [cytosol]
   Genes: ugpC [b3450] and ugpE [b3451] and ugpB [b3453] and ugpA [b3452]
   MetaNetX MNXR99887

171. Sn-glycerol-3-phosphoserine transport via ABC system (periplasm)
   ATP [cytosol] + Glycerophosphoserine [periplasm] + H2O [cytosol] => ADP [cytosol] + Glycerophosphoserine [cytosol] + H+ [cytosol] + Phosphate [cytosol]
   Genes: ugpC [b3450] and ugpE [b3451] and ugpB [b3453] and ugpA [b3452]
   MetaNetX MNXR99892

172. 2-Acyl-sn-glycero-3-phosphatidate (n-C12:0) transporter via facilitated diffusion (periplasm)
   2-dodecanoyl-sn-glycerol 3-phosphate [periplasm] => 2-dodecanoyl-sn-glycerol 3-phosphate [cytosol]
   Genes: lplT [b2835]
   MetaNetX MNXR94743

173. 2-Acyl-sn-glycero-3-phosphoglycerol (n-C18:0) transporter via facilitated diffusion (periplasm)
   2-Acyl-sn-glycero-3-phosphoglycerol (n-C18:0) [periplasm] => 2-Acyl-sn-glycero-3-phosphoglycerol (n-C18:0) [cytosol]
   Genes: lplT [b2835]
   MetaNetX MNXR94769

174. 2-Acyl-sn-glycero-3-phosphoglycerol (n-C14:1) transporter via facilitated diffusion (periplasm)
   2-Acyl-sn-glycero-3-phosphoglycerol (n-C14:1) [periplasm] => 2-Acyl-sn-glycero-3-phosphoglycerol (n-C14:1) [cytosol]
   Genes: lplT [b2835]
   MetaNetX MNXR94766

175. 2-Acyl-sn-glycero-3-phosphoglycerol (n-C16:1) transporter via facilitated diffusion (periplasm)
   2-Acyl-sn-glycero-3-phosphoglycerol (n-C16:1) [periplasm] => 2-Acyl-sn-glycero-3-phosphoglycerol (n-C16:1) [cytosol]
   Genes: lplT [b2835]
   MetaNetX MNXR94768

176. 2-Acyl-sn-glycero-3-phosphoglycerol (n-C18:1) transporter via facilitated diffusion (periplasm)
   2-Acyl-sn-glycero-3-phosphoglycerol (n-C18:1) [periplasm] => 2-Acyl-sn-glycero-3-phosphoglycerol (n-C18:1) [cytosol]
   Genes: lplT [b2835]
   MetaNetX MNXR94770

177. Phosphatidylglycerol transport via ABC system (n-C16:1, periplasm)
   ATP [cytosol] + H2O [cytosol] + Phosphatidylglycerol (dihexadec-9-enoyl, n-C16:1) [cytosol] => ADP [cytosol] + H+ [cytosol] + Phosphatidylglycerol (dihexadec-9-enoyl, n-C16:1) [periplasm] + Phosphate [cytosol]
   Genes: msbA [b0914]
   MetaNetX MNXR102520

178. Phosphatidylglycerophosphate transport via ABC system (n-C12:0, periplasm)
   ATP [cytosol] + H2O [cytosol] + Phosphatidylglycerophosphate (didodecanoyl, n-C12:0) [cytosol] => ADP [cytosol] + H+ [cytosol] + Phosphatidylglycerophosphate (didodecanoyl, n-C12:0) [periplasm] + Phosphate [cytosol]
   Genes: msbA [b0914]
   MetaNetX MNXR102550

179. Phosphatidylglycerophosphate transport via ABC system (n-C16:1, periplasm)
   ATP [cytosol] + H2O [cytosol] + Phosphatidylglycerophosphate (dihexadec-9-enoyl, n-C16:1) [cytosol] => ADP [cytosol] + H+ [cytosol] + Phosphatidylglycerophosphate (dihexadec-9-enoyl, n-C16:1) [periplasm] + Phosphate [cytosol]
   Genes: msbA [b0914]
   MetaNetX MNXR102554

180. Phosphatidylglycerophosphate transport via ABC system (n-C18:1, periplasm)
   ATP [cytosol] + H2O [cytosol] + Phosphatidylglycerophosphate (dioctadec-11-enoyl, n-C18:1) [cytosol] => ADP [cytosol] + H+ [cytosol] + Phosphatidylglycerophosphate (dioctadec-11-enoyl, n-C18:1) [periplasm] + Phosphate [cytosol]
   Genes: msbA [b0914]
   MetaNetX MNXR102558

181. Phosphatidate transport via ABC system (n-C12:0, periplasm)
   ATP [cytosol] + H2O [cytosol] + 1,2-didodecanoyl-sn-glycerol 3-phosphate [cytosol] => ADP [cytosol] + H+ [cytosol] + 1,2-didodecanoyl-sn-glycerol 3-phosphate [periplasm] + Phosphate [cytosol]
   Genes: msbA [b0914]
   MetaNetX MNXR102304

182. Phosphatidate transport via ABC system (n-C16:0, periplasm)
   ATP [cytosol] + H2O [cytosol] + 1,2-dihexadecanoyl-sn-glycerol 3-phosphate [cytosol] => ADP [cytosol] + H+ [cytosol] + 1,2-dihexadecanoyl-sn-glycerol 3-phosphate [periplasm] + Phosphate [cytosol]
   Genes: msbA [b0914]
   MetaNetX MNXR102307

183. D-alanyl-D-alanine (DalaDala) transport via ABC system (periplasm)
   D-Alanyl-D-alanine [periplasm] + ATP [cytosol] + H2O [cytosol] => ADP [cytosol] + D-Alanyl-D-alanine [cytosol] + H+ [cytosol] + Phosphate [cytosol]
   Genes: (dppA [b3544] and dppC [b3542] and dppB [b3543] and dppF [b3540] and dppD [b3541]) or (ddpA [b1487] and ddpB [b1486] and ddpF [b1483] and ddpC [b1485] and ddpD [b1484])
   MetaNetX MNXR95677

184. Hexanoate transport via proton symport, reversible (periplasm)
   H+ [periplasm] + Hexanoate (n-C6:0) [periplasm] <=> H+ [cytosol] + Hexanoate (n-C6:0) [cytosol]
   Genes: atoE [b2223]
   MetaNetX MNXR100622

185. Sn-glycerol-3-phosphoethanolamine transport via ABC system (periplasm)
   ATP [cytosol] + Sn-Glycero-3-phosphoethanolamine [periplasm] + H2O [cytosol] => ADP [cytosol] + Sn-Glycero-3-phosphoethanolamine [cytosol] + H+ [cytosol] + Phosphate [cytosol]
   Genes: ugpC [b3450] and ugpE [b3451] and ugpB [b3453] and ugpA [b3452]
   MetaNetX MNXR99883

186. Sn-glycerol-3-phosphocholine transport via ABC system (periplasm)
   ATP [cytosol] + Sn-Glycero-3-phosphocholine [periplasm] + H2O [cytosol] => ADP [cytosol] + Sn-Glycero-3-phosphocholine [cytosol] + H+ [cytosol] + Phosphate [cytosol]
   Genes: ugpC [b3450] and ugpE [b3451] and ugpB [b3453] and ugpA [b3452]
   MetaNetX MNXR99873

187. Phosphatidate transport via ABC system (n-C18:1, periplasm)
   ATP [cytosol] + H2O [cytosol] + 1,2-dioctadec-11-enoyl-sn-glycerol 3-phosphate [cytosol] => ADP [cytosol] + H+ [cytosol] + 1,2-dioctadec-11-enoyl-sn-glycerol 3-phosphate [periplasm] + Phosphate [cytosol]
   Genes: msbA [b0914]
   MetaNetX MNXR102310

188. 1,2 diacylglycerol transport via flipping (periplasm to cytoplasm, n-C14:1)
   1,2-Diacyl-sn-glycerol (ditetradec-7-enoyl, n-C14:1) [periplasm] => 1,2-Diacyl-sn-glycerol (ditetradec-7-enoyl, n-C14:1) [cytosol]
   MetaNetX MNXR94677

189. L-Prolinylglycine (Pro-Gly) transport via ABC system (periplasm)
   ATP [cytosol] + H2O [cytosol] + L-Prolinylglycine [periplasm] => ADP [cytosol] + H+ [cytosol] + Phosphate [cytosol] + L-Prolinylglycine [cytosol]
   Genes: dppA [b3544] and dppC [b3542] and dppF [b3540] and dppD [b3541] and dppB [b3543]
   MetaNetX MNXR103190

190. 2-Acyl-sn-glycero-3-phosphoglycerol (n-C14:0) transporter via facilitated diffusion (periplasm)
   2-Acyl-sn-glycero-3-phosphoglycerol (n-C14:0) [periplasm] => 2-Acyl-sn-glycero-3-phosphoglycerol (n-C14:0) [cytosol]
   Genes: lplT [b2835]
   MetaNetX MNXR94765

191. 2-Acyl-sn-glycero-3-phosphoglycerol (n-C16:0) transporter via facilitated diffusion (periplasm)
   2-Acyl-sn-glycero-3-phosphoglycerol (n-C16:0) [periplasm] => 2-Acyl-sn-glycero-3-phosphoglycerol (n-C16:0) [cytosol]
   Genes: lplT [b2835]
   MetaNetX MNXR94767

192. D-lactate transport via proton symport (periplasm)
   H+ [periplasm] + D-Lactate [periplasm] <=> H+ [cytosol] + D-Lactate [cytosol]
   Genes: lldP [b3603] or glcA [b2975]
   MetaNetX MNXR97838

193. Phosphatidylglycerol transport via ABC system (n-C16:0, periplasm)
   ATP [cytosol] + H2O [cytosol] + Phosphatidylglycerol (dihexadecanoyl, n-C16:0) [cytosol] => ADP [cytosol] + H+ [cytosol] + Phosphatidylglycerol (dihexadecanoyl, n-C16:0) [periplasm] + Phosphate [cytosol]
   Genes: msbA [b0914]
   MetaNetX MNXR102519

194. Fructose transport via PEP:Pyr PTS (f6p generating) (periplasm)
   D-Fructose [periplasm] + Phosphoenolpyruvate [cytosol] => D-Fructose 6-phosphate [cytosol] + Pyruvate [cytosol]
   Genes: manY [b1818] and manX [b1817] and ptsI [b2416] and manZ [b1819] and ptsH [b2415]
   MetaNetX MNXR99662

195. Phosphatidylglycerophosphate transport via ABC system (n-C14:0, periplasm)
   ATP [cytosol] + H2O [cytosol] + Phosphatidylglycerophosphate (ditetradecanoyl, n-C14:0) [cytosol] => ADP [cytosol] + H+ [cytosol] + Phosphatidylglycerophosphate (ditetradecanoyl, n-C14:0) [periplasm] + Phosphate [cytosol]
   Genes: msbA [b0914]
   MetaNetX MNXR102551

196. Glucose-6-phosphate transport via phosphate antiport (periplasm)
   D-Glucose 6-phosphate [periplasm] + 2 Phosphate [cytosol] => D-Glucose 6-phosphate [cytosol] + 2 Phosphate [periplasm]
   Genes: uhpT [b3666]
   MetaNetX MNXR99913

197. (S)-Propane-1,2-diol facilitated transport (periplasm)
   (S)-Propane-1,2-diol [periplasm] <=> (S)-Propane-1,2-diol [cytosol]
   MetaNetX MNXR94684

198. Hydrogen transport diffusion (periplasm)
   Hydrogen [periplasm] <=> Hydrogen [cytosol]
   Genes: none (spontaneous)
   MetaNetX MNXR100495

199. D-glucosamine transport via PEP:Pyr PTS (periplasm)
   D-Glucosamine [periplasm] + Phosphoenolpyruvate [cytosol] => D-Glucosamine 6-phosphate [cytosol] + Pyruvate [cytosol]
   Genes: ptsH [b2415] and ptsI [b2416] and manZ [b1819] and manX [b1817] and manY [b1818]
   MetaNetX MNXR100034

200. (R)-Propane-1,2-diol facilitated transport (periplasm)
   (R)-Propane-1,2-diol [periplasm] <=> (R)-Propane-1,2-diol [cytosol]
   MetaNetX MNXR94683

201. KDO(2)-lipid IV A transport via ABC system (periplasm)
   ATP [cytosol] + H2O [cytosol] + KDO(2)-lipid IV(A) [cytosol] => ADP [cytosol] + H+ [cytosol] + KDO(2)-lipid IV(A) [periplasm] + Phosphate [cytosol]
   Genes: msbA [b0914]
   Rhea 35248, 35249; MetaNetX MNXR100899

202. Fructose-6-phosphate transport via phosphate antiport (periplasm)
   D-Fructose 6-phosphate [periplasm] + 2 Phosphate [cytosol] => D-Fructose 6-phosphate [cytosol] + 2 Phosphate [periplasm]
   Genes: uhpT [b3666]
   MetaNetX MNXR99079

203. Propanal transport via channel (periplasm)
   Propanal [cytosol] <=> Propanal [periplasm]
   MetaNetX MNXR103071

204. D-Glucosamine 6-phosphate transport via phosphate antiport (periplasm)
   D-Glucosamine 6-phosphate [periplasm] + 2 Phosphate [cytosol] => D-Glucosamine 6-phosphate [cytosol] + 2 Phosphate [periplasm]
   Genes: uhpT [b3666]
   MetaNetX MNXR100032

205. Phosphatidylethanolamine transport via ABC system (n-C14:1, periplasm)
   ATP [cytosol] + H2O [cytosol] + Phosphatidylethanolamine (ditetradec-7-enoyl, n-C14:1) [cytosol] => ADP [cytosol] + H+ [cytosol] + Phosphatidylethanolamine (ditetradec-7-enoyl, n-C14:1) [periplasm] + Phosphate [cytosol]
   Genes: msbA [b0914]
   MetaNetX MNXR102443

206. Phosphatidylethanolamine transport via ABC system (n-C16:0, periplasm)
   ATP [cytosol] + H2O [cytosol] + Phosphatidylethanolamine (dihexadecanoyl, n-C16:0) [cytosol] => ADP [cytosol] + H+ [cytosol] + Phosphatidylethanolamine (dihexadecanoyl, n-C16:0) [periplasm] + Phosphate [cytosol]
   Genes: msbA [b0914]
   MetaNetX MNXR102444

207. Phosphatidylethanolamine transport via ABC system (n-C16:1, periplasm)
   ATP [cytosol] + H2O [cytosol] + Phosphatidylethanolamine (dihexadec-9enoyl, n-C16:1) [cytosol] => ADP [cytosol] + H+ [cytosol] + Phosphatidylethanolamine (dihexadec-9enoyl, n-C16:1) [periplasm] + Phosphate [cytosol]
   Genes: msbA [b0914]
   MetaNetX MNXR102445

208. Phosphatidylglycerol transport via ABC system (n-C14:0, periplasm)
   ATP [cytosol] + H2O [cytosol] + Phosphatidylglycerol (ditetradecanoyl, n-C14:0) [cytosol] => ADP [cytosol] + H+ [cytosol] + Phosphatidylglycerol (ditetradecanoyl, n-C14:0) [periplasm] + Phosphate [cytosol]
   Genes: msbA [b0914]
   MetaNetX MNXR102517

209. Phosphatidylglycerol transport via ABC system (n-C14:1, periplasm)
   ATP [cytosol] + H2O [cytosol] + Phosphatidylglycerol (ditetradec-7-enoyl, n-C14:1) [cytosol] => ADP [cytosol] + H+ [cytosol] + Phosphatidylglycerol (ditetradec-7-enoyl, n-C14:1) [periplasm] + Phosphate [cytosol]
   Genes: msbA [b0914]
   MetaNetX MNXR102518

210. 1,2 diacylglycerol transport via flipping (periplasm to cytoplasm, n-C14:0)
   1,2-Diacyl-sn-glycerol (ditetradecanoyl, n-C14:0) [periplasm] => 1,2-Diacyl-sn-glycerol (ditetradecanoyl, n-C14:0) [cytosol]
   MetaNetX MNXR94676

211. Phosphatidylglycerol transport via ABC system (n-C18:0, periplasm)
   ATP [cytosol] + H2O [cytosol] + Phosphatidylglycerol (dioctadecanoyl, n-C18:0) [cytosol] => ADP [cytosol] + H+ [cytosol] + Phosphatidylglycerol (dioctadecanoyl, n-C18:0) [periplasm] + Phosphate [cytosol]
   Genes: msbA [b0914]
   MetaNetX MNXR102521

212. 1,2 diacylglycerol transport via flipping (periplasm to cytoplasm, n-C16:0)
   1,2-Diacyl-sn-glycerol (dihexadecanoyl, n-C16:0) [periplasm] => 1,2-Diacyl-sn-glycerol (dihexadecanoyl, n-C16:0) [cytosol]
   MetaNetX MNXR94678

213. Phosphatidylglycerol transport via ABC system (n-C18:1, periplasm)
   ATP [cytosol] + H2O [cytosol] + Phosphatidylglycerol (dioctadec-11-enoyl, n-C18:1) [cytosol] => ADP [cytosol] + H+ [cytosol] + Phosphatidylglycerol (dioctadec-11-enoyl, n-C18:1) [periplasm] + Phosphate [cytosol]
   Genes: msbA [b0914]
   MetaNetX MNXR102524

214. Phosphatidylglycerophosphate transport via ABC system (n-C14:1, periplasm)
   ATP [cytosol] + H2O [cytosol] + Phosphatidylglycerophosphate (ditetradec-7-enoyl, n-C14:1) [cytosol] => ADP [cytosol] + H+ [cytosol] + Phosphatidylglycerophosphate (ditetradec-7-enoyl, n-C14:1) [periplasm] + Phosphate [cytosol]
   Genes: msbA [b0914]
   MetaNetX MNXR102552

215. Phosphatidylglycerophosphate transport via ABC system (n-C16:0, periplasm)
   ATP [cytosol] + H2O [cytosol] + Phosphatidylglycerophosphate (dihexadecanoyl, n-C16:0) [cytosol] => ADP [cytosol] + H+ [cytosol] + Phosphatidylglycerophosphate (dihexadecanoyl, n-C16:0) [periplasm] + Phosphate [cytosol]
   Genes: msbA [b0914]
   MetaNetX MNXR102553

216. 1,2 diacylglycerol transport via flipping (periplasm to cytoplasm, n-C18:0)
   1,2-Diacyl-sn-glycerol (dioctadecanoyl, n-C18:0) [periplasm] => 1,2-Diacyl-sn-glycerol (dioctadecanoyl, n-C18:0) [cytosol]
   MetaNetX MNXR94680

217. Phosphatidylglycerophosphate transport via ABC system (n-C18:0, periplasm)
   ATP [cytosol] + H2O [cytosol] + Phosphatidylglycerophosphate (dioctadecanoyl, n-C18:0) [cytosol] => ADP [cytosol] + H+ [cytosol] + Phosphatidylglycerophosphate (dioctadecanoyl, n-C18:0) [periplasm] + Phosphate [cytosol]
   Genes: msbA [b0914]
   MetaNetX MNXR102555

218. Phosphatidate transport via ABC system (n-C14:0, periplasm)
   ATP [cytosol] + H2O [cytosol] + 1,2-ditetradecanoyl-sn-glycerol 3-phosphate [cytosol] => ADP [cytosol] + H+ [cytosol] + 1,2-ditetradecanoyl-sn-glycerol 3-phosphate [periplasm] + Phosphate [cytosol]
   Genes: msbA [b0914]
   MetaNetX MNXR102305

219. 1,2 diacylglycerol transport via flipping (periplasm to cytoplasm, n-C12:0)
   1,2-Diacyl-sn-glycerol (didodecanoyl, n-C12:0) [periplasm] => 1,2-Diacyl-sn-glycerol (didodecanoyl, n-C12:0) [cytosol]
   MetaNetX MNXR94675

220. Phosphatidylglycerol transport via ABC system (n-C12:0, periplasm)
   ATP [cytosol] + H2O [cytosol] + Phosphatidylglycerol (didodecanoyl, n-C12:0) [cytosol] => ADP [cytosol] + H+ [cytosol] + Phosphatidylglycerol (didodecanoyl, n-C12:0) [periplasm] + Phosphate [cytosol]
   Genes: msbA [b0914]
   MetaNetX MNXR102516

221. Phosphatidylethanolamine transport via ABC system (n-C14:0, periplasm)
   ATP [cytosol] + H2O [cytosol] + Phosphatidylethanolamine (ditetradecanoyl, n-C14:0) [cytosol] => ADP [cytosol] + H+ [cytosol] + Phosphatidylethanolamine (ditetradecanoyl, n-C14:0) [periplasm] + Phosphate [cytosol]
   Genes: msbA [b0914]
   MetaNetX MNXR102442

222. 2-Acyl-sn-glycero-3-phosphoethanolamine (n-C14:0) transporter via facilitated diffusion (periplasm)
   2-Acyl-sn-glycero-3-phosphoethanolamine (n-C14:0) [periplasm] => 2-Acyl-sn-glycero-3-phosphoethanolamine (n-C14:0) [cytosol]
   Genes: lplT [b2835]
   MetaNetX MNXR94751

223. 2-Acyl-sn-glycero-3-phosphoethanolamine (n-C16:0) transporter via facilitated diffusion (periplasm)
   2-Acyl-sn-glycero-3-phosphoethanolamine (n-C16:0) [periplasm] => 2-Acyl-sn-glycero-3-phosphoethanolamine (n-C16:0) [cytosol]
   Genes: lplT [b2835]
   MetaNetX MNXR94753

224. 2-Acyl-sn-glycero-3-phosphoethanolamine (n-C18:0) transporter via facilitated diffusion (periplasm)
   2-Acyl-sn-glycero-3-phosphoethanolamine (n-C18:0) [periplasm] => 2-Acyl-sn-glycero-3-phosphoethanolamine (n-C18:0) [cytosol]
   Genes: lplT [b2835]
   MetaNetX MNXR94755

225. 2-Acyl-sn-glycero-3-phosphoethanolamine (n-C14:1) transporter via facilitated diffusion (periplasm)
   2-Acyl-sn-glycero-3-phosphoethanolamine (n-C14:1) [periplasm] => 2-Acyl-sn-glycero-3-phosphoethanolamine (n-C14:1) [cytosol]
   Genes: lplT [b2835]
   MetaNetX MNXR94752

226. 2-Acyl-sn-glycero-3-phosphoethanolamine (n-C16:1) transporter via facilitated diffusion (periplasm)
   2-Acyl-sn-glycero-3-phosphoethanolamine (n-C16:1) [periplasm] => 2-Acyl-sn-glycero-3-phosphoethanolamine (n-C16:1) [cytosol]
   Genes: lplT [b2835]
   MetaNetX MNXR94754

227. 2-Acyl-sn-glycero-3-phosphatidate (n-C16:1) transporter via facilitated diffusion (periplasm)
   2-hexadec-9-enoyl-sn-glycerol 3-phosphate [periplasm] => 2-hexadec-9-enoyl-sn-glycerol 3-phosphate [cytosol]
   Genes: lplT [b2835]
   MetaNetX MNXR94747

228. 2-Acyl-sn-glycero-3-phosphatidate (n-C18:1) transporter via facilitated diffusion (periplasm)
   2-octadec-11-enoyl-sn-glycerol 3-phosphate [periplasm] => 2-octadec-11-enoyl-sn-glycerol 3-phosphate [cytosol]
   Genes: lplT [b2835]
   MetaNetX MNXR94749

229. 2-Acyl-sn-glycero-3-phosphoglycerol (n-C12:0) transporter via facilitated diffusion (periplasm)
   2-Acyl-sn-glycero-3-phosphoglycerol (n-C12:0) [periplasm] => 2-Acyl-sn-glycero-3-phosphoglycerol (n-C12:0) [cytosol]
   Genes: lplT [b2835]
   MetaNetX MNXR94764

230. Phosphatidate transport via ABC system (n-C14:1, periplasm)
   ATP [cytosol] + H2O [cytosol] + 1,2-ditetradec-7-enoyl-sn-glycerol 3-phosphate [cytosol] => ADP [cytosol] + H+ [cytosol] + 1,2-ditetradec-7-enoyl-sn-glycerol 3-phosphate [periplasm] + Phosphate [cytosol]
   Genes: msbA [b0914]
   MetaNetX MNXR102306

231. Phosphatidate transport via ABC system (n-C16:1, periplasm)
   ATP [cytosol] + H2O [cytosol] + 1,2-dihexadec-9-enoyl-sn-glycerol 3-phosphate [cytosol] => ADP [cytosol] + H+ [cytosol] + 1,2-dihexadec-9-enoyl-sn-glycerol 3-phosphate [periplasm] + Phosphate [cytosol]
   Genes: msbA [b0914]
   MetaNetX MNXR102308

232. Phosphatidate transport via ABC system (n-C18:0, periplasm)
   ATP [cytosol] + H2O [cytosol] + 1,2-dioctadecanoyl-sn-glycerol 3-phosphate [cytosol] => ADP [cytosol] + H+ [cytosol] + 1,2-dioctadecanoyl-sn-glycerol 3-phosphate [periplasm] + Phosphate [cytosol]
   Genes: msbA [b0914]
   MetaNetX MNXR102309

233. Phosphatidylethanolamine transport via ABC system (n-C12:0, periplasm)
   ATP [cytosol] + H2O [cytosol] + Phosphatidylethanolamine (didodecanoyl, n-C12:0) [cytosol] => ADP [cytosol] + H+ [cytosol] + Phosphatidylethanolamine (didodecanoyl, n-C12:0) [periplasm] + Phosphate [cytosol]
   Genes: msbA [b0914]
   MetaNetX MNXR102441

Subsystem: Transport, Inner Membrane